# Preaxial polydactyly
KEGG disease H02332
Category: Congenital malformation

Polydactyly is the most common hereditary limb anomaly characterized by extra fingers. Preaxial polydactyly (PPD) refers to polydactyly where the additional digit grows toward the first digit of the hand or foot. Mutations in genes including GLI1, GLI3 and SHH/ZRS, involved in Hedgehog pathway, result in PPD.

[Genes]
- (PPD1) GLI1 (GLI family zinc finger 1)
- (PPD2) ZRS/LMBR1 (limb development membrane protein 1)
- (PPD4) GLI3 (GLI family zinc finger 3)

[Pathways]
- Hedgehog signaling pathway (hsa04340)
- cAMP signaling pathway (hsa04024)

[Networks]
- HH signaling (nt06501)

[Subgroups]
- Polysyndactyly (PPD4)

[Classification]
- Human diseases in ICD-11 classification > 20 Developmental anomalies > Structural developmental anomalies primarily affecting one body system > Structural developmental anomalies of the skeleton > LB78  Polydactyly
- Pathway-based classification of diseases > Signal transduction > nt06501  HH signaling

[Comment]
- ZPA regulatory sequence (ZRS) is a 800 base pair sequence within intron 5 of LMBR1, which is nearly 1 megabase upstream of the SHH gene.

[Cross-references]
- ICD-11: LB78.2 LB78.3
- MeSH: C536332 C536311
- OMIM: 174400 174500

[References]
- Umair M et al. Clinical Genetics of Polydactyly: An Updated Review. Front Genet 9:447 (2018) doi:10.3389/fgene.2018.00447
- Ullah A et al. A novel homozygous sequence variant in GLI1 underlies first case of autosomal recessive pre-axial polydactyly. Clin Genet 95:540-541 (2019) PMID:30620395 [PPD1]
- VanderMeer JE et al. A novel ZRS mutation leads to preaxial polydactyly type 2 in a heterozygous form and Werner mesomelic syndrome in a homozygous form. Hum Mutat 35:945-8 (2014) PMID:24777739 [PPD2]
- Radhakrishna U et al. The phenotypic spectrum of GLI3 morphopathies includes autosomal dominant preaxial polydactyly type-IV and postaxial polydactyly type-A/B; No phenotype prediction from the position of GLI3 mutations. Am J Hum Genet 65:645-55 (1999) PMID:10441570 [PPD4]
